MNXR204756: reaction in the MetaNetX namespace

Reaction: NADH + acetyl-CoA + FADH2 + 5,8,11-tetradecatrienoylcoa + 3 H(+) = FAD + 7,10,13-hexadecatrienoylcoa + CoA + NAD(+) + H2O
Mass and charge balanced.
Compounds:
- NADH (MNXM10; chebi:57945), C21H27N7O14P2, charge -2, SMILES NC(=O)C1=CN([C@@H]2O[C@H](COP(=O)([O-])OP(=O)([O-])OC[C@H]3O[C@@H](N4C=NC5=C4N=CN=C5N)[C@H](O)[C@@H]3O)[C@@H](O)[C@H]2O)C=CC1
- acetyl-CoA (MNXM1104266; chebi:57288), C23H34N7O17P3S, charge -4, SMILES CC(=O)SCCNC(=O)CCNC(=O)[C@H](O)C(C)(C)COP(=O)([O-])OP(=O)([O-])OC[C@H]1O[C@@H](N2C=NC3=C2N=CN=C3N)[C@H](O)[C@@H]1OP(=O)([O-])[O-]
- FADH2 (MNXM1105762; chebi:58307), C27H33N9O15P2, charge -2, SMILES CC1=CC2=C(C=C1C)N(C[C@H](O)[C@H](O)[C@H](O)COP(=O)([O-])OP(=O)([O-])OC[C@H]1O[C@@H](N3C=NC4=C3N=CN=C4N)[C@H](O)[C@@H]1O)C1=C(N2)C(=O)NC(=O)N1
- 5,8,11-tetradecatrienoylcoa (MNXM1560295; vmhM:5tedtricoa), C35H52N7O17P3S, charge -4, SMILES CC/C=C/C/C=C/C/C=C/CCCC(=O)SCCN=C([O-])CCN=C([O-])[C@@H](O)C(C)(C)COP(=O)(O)OP(=O)(O)OC[C@@H]1O[C@H](N2C=NC3=C(N)N=CN=C32)[C@@H](O)[C@H]1OP(=O)([O-])[O-]
- H(+) (MNXM1; mnx:PROTON), H, charge 1, SMILES [H+]
- FAD (MNXM1364149; chebi:57692), C27H33N9O15P2, charge 0, SMILES CC1=CC2=C(C=C1C)N(C[C@H](O)[C@H](O)[C@H](O)COP(=O)(O)OP(=O)(O)OC[C@H]1O[C@@H](N3C=NC4=C3N=CN=C4N)[C@H](O)[C@@H]1O)C1=NC(=O)NC(=O)C1=N2
- 7,10,13-hexadecatrienoylcoa (MNXM1560620; vmhM:hexdtrcoa), C37H56N7O17P3S, charge -4, SMILES CC/C=C/C/C=C/C/C=C/CCCCCC(=O)SCCN=C([O-])CCN=C([O-])[C@@H](O)C(C)(C)COP(=O)(O)OP(=O)(O)OC[C@@H]1O[C@H](N2C=NC3=C(N)N=CN=C32)[C@@H](O)[C@H]1OP(=O)([O-])[O-]
- CoA (MNXM727276; chebi:57287), C21H32N7O16P3S, charge -4, SMILES CC(C)(COP(=O)([O-])OP(=O)([O-])OC[C@H]1O[C@@H](N2C=NC3=C2N=CN=C3N)[C@H](O)[C@@H]1OP(=O)([O-])[O-])[C@@H](O)C(=O)NCCC(=O)NCCS
- NAD(+) (MNXM8; chebi:57540), C21H26N7O14P2, charge -1, SMILES NC(=O)C1=CC=C[N+]([C@@H]2O[C@H](COP(=O)([O-])OP(=O)([O-])OC[C@H]3O[C@@H](N4C=NC5=C4N=CN=C5N)[C@H](O)[C@@H]3O)[C@@H](O)[C@H]2O)=C1
- H2O (WATER; mnx:WATER), H2O, charge 0, SMILES [H]O[H]

The same reaction in each source database:
- VMH FAOXC163C143m: Water + Nicotinamide adenine dinucleotide + Coenzyme A + Flavin adenine dinucleotide oxidized + 7,10,13-hexadecatrienoylcoa => h + Nicotinamide adenine dinucleotide - reduced + Acetyl-CoA + Flavin adenine dinucleotide reduced + 5,8,11-tetradecatrienoylcoa
